Signaling pathways related to the activity of oxaliplatin and 5-FU for colon cancer cell lines
Correlation between Gene Variants, Signaling Pathways, and Efficacy of Chemotherapy Drugs against Colon Cancers. Swarnendu Tripathi, et al. Cancer Inform. 2016;15:1-13. PMC4721683, F4

Signaling pathways related to the activity of oxaliplatin and 5-FU for colon cancer cell lines. For the NCI-60 colon cancer cell lines, the AA variants of KRAS, JAK, and MTOR correlate with the activity of both oxaliplatin and 5-FU (indicated by both blue and red dots) from MAPK, JAK-STAT, and PI(3)K–AKT–mTOR pathways, respectively ( and ). The AA variant of NF1 correlates with the activity of oxaliplatin only (indicated by red dot) from MAPK pathway (). The AA variants of TGFBR2 and AXIN1 correlate with the activity of 5-FU only (indicated by blue dot) from TGF-β and Wnt pathways, respectively ().

Possible Homo sapiens genes, matched automatically to the figure's text: EGFR, SMAD4, GSK3B, JAK3, SMAD2, SMAD3, NF1, AXIN1, CTNNB1, APC, MTOR, TGFBR1
